Transport systems of one family in the Transporter Classification Database (α-Type Channels).

HTLV-1 P13 viroporin of 87 aas. Transports K+ (Hyser and Estes 2015). Large protein conformation changes occur upon transitioning from the soluble to the membrane-bound state. p13(II)-assisted transport of K+ suggests an involvement in the control of the transmembrane potential (Georgieva et al. 2020).
Example: P13 of Human T-cell leukemia (lymphotropic) virus type-1 (C6L855) [Viruses]
Substrates: potassium(1+)
Protein: C6L855 - P13 protein - Human T-lymphotropic virus 1 - Membrane / Multi-pass membrane protein

The Tax protein of 58 aas.
Example: Tax of Human T-cell leukemia virus 3 (HTLV-3) (Human T-lymphotropic virus 3)
Substrates: potassium(1+)
Protein: Q50E47 - Tax protein - Human T-cell leukemia virus 3 (HTLV-3)

p30 protein of 177 aas and 1 or 2 TMSs
Example: p30 protein of Human T-cell leukemia virus type I
Protein: BAX76701.1 - p30 protein - Human T-cell leukemia virus type I - 1 TMS

Name of this entry: The Human T-Lymphotropic Virus 1 P13 protein (HTLV1-P13) Family (TC 1.A.98).